Differential phosphorylation of YBX1 on Ser-176 and Ser-165 and their role in NFKB activation
Novel Serine 176 Phosphorylation of YBX1 Activates NF-κB in Colon Cancer. Matthew Martin, et al. J Biol Chem. 2017 Feb 24;292(8):3433-3444. PMC5336175, F10

Hypothetical model of differential phosphorylation of YBX1 on Ser-176 and Ser-165 and their role in NF-κB activation. A, prediction of the phosphorylation site by CKI on YBX1 at Ser-176 using the Human Protein Reference Database. B, top panel, Western blot showing that CKI protein was successfully knocked down with a pool of shCKI constructs in 293 stable cells containing FLAG-WT-YBX1 (cell line from A). Bottom panel, co-immunoprecipitation (IP) experiment and Western blot showing that, using the above cells, FLAG-tagged WT-YBX1 was pulled down with anti-FLAG beads and then probed with anti-phospho-serine antibody. shCKI cells showed dramatically reduced serine phosphorylation on FLAG-WT-YBX1 upon IL-1β treatment compared with control cells. IB, immunoblot. C, hypothetical model showing that, in the presence of stimuli of the NF-κB pathway such as IL-1β, IκB kinase phosphorylates IκBα, causing degradation of IκB. The free p65/p50 heterodimer then migrates to the nucleus to bind to κB-binding sites on the promoters of specific genes, leading to their activation. While this is occurring, IL-1β can also stimulate YBX1 by activating CKI, which then leads to phosphorylation of YBX1 on Ser-176, and by activating CKII, which can promote phosphorylation of YBX1 on Ser-165 (). These two different phosphorylation events either regulate some common pool of NF-κB-inducible genes or independently regulates quite distinct subgroups of NF-κB-inducible genes, leading to plasticity of NF-κB-driven biological functions.

Automatic matches of the figure's words to Homo sapiens gene names (unchecked): YBX1, CTRL, IL1B
